Purine metabolism (pathway)

ModelSEED model template for archaea, version 6. Each reaction is followed by the functional roles that bring it into a model.

H2O + ATP => ADP + Phosphate + H+ (rxn00062; conditional)
  requires: Nucleoside-triphosphatase THEP1 (EC 3.6.1.15)
H2O + ATP => PPi + AMP + 2 H+ (rxn00063; conditional)
  requires: Nucleoside triphosphate pyrophosphohydrolase MazG OR Nucleoside triphosphate pyrophosphohydrolase MazG (EC 3.6.1.8) OR Ribosomal protein S12p methylthiotransferase accessory factor YcaO
ATP => PPi + H+ + cAMP (rxn00065; conditional)
  requires: Adenylate cyclase OR Adenylate cyclase (EC 4.6.1.1)
H2O + cAMP <=> AMP + H+ (rxn00140; conditional)
  requires: 3',5'-cyclic-nucleotide phosphodiesterase (EC 3.1.4.17)
H2O + ADP => Phosphate + AMP + 2 H+ (rxn00092; conditional)
ATP + ADP => Phosphate + H+ + AppppA (rxn00096; conditional)
H2O + AppppA => 2 ADP (rxn00095; conditional)
  requires: Bis(5'-nucleosyl)-tetraphosphatase, symmetrical (EC 3.6.1.41)
ATP + AMP + H+ <=> 2 ADP (rxn00097; conditional)
  requires: Adenylate kinase (EC 2.7.4.3) OR Adenylate kinase, archaeal type (EC 2.7.4.3)
H2O + Adenosine tetraphosphate <=> ATP + Phosphate + H+ (rxn00098; conditional)
H2O + AMP + H+ <=> NH3 + IMP (rxn00130; conditional)
H2O + IMP => Phosphate + Inosine (rxn00831; conditional)
  requires: 5'-nucleotidase (EC 3.1.3.5) OR 5-nucleotidase SurE (EC 3.1.3.5) OR Exopolyphosphatase (EC 3.6.1.11)
ATP + Inosine => ADP + H+ + IMP (rxn00835; conditional)
  requires: Inosine-guanosine kinase (EC 2.7.1.73)
H2O + IMP <=> FAICAR (rxn00832; conditional)
  requires: IMP cyclohydrolase (EC 3.5.4.10) [alternate form] OR IMP cyclohydrolase (EC 3.5.4.10)
10-Formyltetrahydrofolate + AICAR <=> Tetrahydrofolate + FAICAR (rxn03137; conditional)
  requires: Phosphoribosylaminoimidazolecarboxamide formyltransferase (EC 2.1.2.3)
Glycine + 5-Formiminotetrahydrofolate <=> Tetrahydrofolate + Formiminoglycine (rxn01968; conditional)
10-Formyltetrahydrofolate + GAR <=> H+ + Tetrahydrofolate + N-Formyl-GAR (rxn03004; conditional)
  requires: Phosphoribosylglycinamide formyltransferase (EC 2.1.2.2)
H2O + ATP + L-Glutamine + N-Formyl-GAR => ADP + Phosphate + L-Glutamate + H+ + 5'-Phosphoribosylformylglycinamidine (rxn03084; conditional)
  requires: Phosphoribosylformylglycinamidine synthase, synthetase subunit (EC 6.3.5.3) AND Phosphoribosylformylglycinamidine synthase, glutamine amidotransferase subunit (EC 6.3.5.3) AND Phosphoribosylformylglycinamidine synthase, PurS subunit (EC 6.3.5.3)
H2O + AMP <=> ribose-5-phosphate + Adenine (rxn00131; conditional)
  requires: AMP nucleosidase (EC 3.2.2.4)
ATP + ribose-5-phosphate <=> AMP + H+ + PRPP (rxn00770; conditional)
  requires: Ribose-phosphate pyrophosphokinase (EC 2.7.6.1) OR (Ribose-phosphate pyrophosphokinase, possible alternative form 3 AND Ribose-phosphate pyrophosphokinase, possible alternative form 2 AND Ribose-phosphate pyrophosphokinase, possible alternative form)
PPi + H+ + AICAR <=> PRPP + 5-Amino-4-imidazolecarboxyamide (rxn03039; conditional)
  requires: Adenine phosphoribosyltransferase (EC 2.4.2.7)
ATP + Formate + AICAR => ADP + Phosphate + FAICAR (rxn04784; conditional)
H2O + AMP => Phosphate + Adenosine (rxn00132; conditional)
  requires: 5'-nucleotidase (EC 3.1.3.5) OR 5-nucleotidase SurE (EC 3.1.3.5) OR GMP/IMP nucleotidase YrfG OR Phosphatase NagD predicted to act in N-acetylglucosamine utilization subsystem
ATP + Adenosine => ADP + AMP + H+ (rxn00134; conditional)
  requires: putative Adenosine kinase (EC 2.7.1.20) OR Adenosine kinase (EC 2.7.1.20)
H2O + ApppA <=> ADP + AMP + H+ (rxn00136; conditional)
  requires: bis(5'-adenosyl)-triphosphatase (EC 3.6.1.29)
PRPP + Adenine => PPi + AMP + H+ (rxn00139; conditional)
  requires: Adenine phosphoribosyltransferase (EC 2.4.2.7)
H2O + H+ + Adenine => NH3 + HYXN (rxn00926; conditional)
  requires: Adenine deaminase (EC 3.5.4.2)
H2O + NAD + HYXN <=> NADH + H+ + XAN (rxn01297; conditional)
  requires: Xanthine dehydrogenase, iron-sulfur cluster and FAD-binding subunit A (1.17.1.4) AND Xanthine dehydrogenase, FAD binding subunit (EC 1.17.1.4) AND Xanthine dehydrogenase iron-sulfur subunit (EC 1.17.1.4) AND Xanthine dehydrogenase, molybdenum binding subunit (EC 1.17.1.4)
H2O + NAD + XAN => NADH + H+ + Urate (rxn01522; conditional)
  requires: Periplasmic aromatic aldehyde oxidoreductase, FAD binding subunit YagS AND Xanthine dehydrogenase, FAD binding subunit (EC 1.17.1.4) AND Xanthine dehydrogenase iron-sulfur subunit (EC 1.17.1.4) AND Xanthine dehydrogenase, molybdenum binding subunit (EC 1.17.1.4) AND Xanthine dehydrogenase, iron-sulfur cluster and FAD-binding subunit A (1.17.1.4)
H2O + O2 + Urate => H2O2 + 5-Hydroxyisourate (rxn01523; conditional)
  requires: Uricase (EC 1.7.3.3)
H2O + 5-Hydroxyisourate => H+ + 5-Hydroxy-2-oxo-4-ureido-2,5-dihydro-1H-imidazole-5-carboxylate (rxn04453; conditional)
  requires: 5-Hydroxyisourate Hydrolase (HIUase) (EC 3.5.2.17) OR 5-hydroxyisourate hydrolase (EC 3.5.2.17)
5-Hydroxy-2-oxo-4-ureido-2,5-dihydro-1H-imidazole-5-carboxylate => CO2 + Allantoin (rxn04456; conditional)
Allantoin <=> (R)-Allantoin (rxn02761; conditional)
  requires: Allantoin racemase (EC 5.1.99.3)
(S)(+)-Allantoin <=> (R)-Allantoin + H+ (rxn39434; conditional)
  requires: Allantoin racemase (EC 5.1.99.3)
ADP + Phosphoenolpyruvate + H+ => ATP + Pyruvate (rxn00148; conditional)
  requires: Pyruvate kinase (EC 2.7.1.40)
Pyruvate + GTP => GDP + Phosphoenolpyruvate + H+ (rxn00304; conditional)
  requires: Pyruvate kinase (EC 2.7.1.40)
Pyruvate + dATP <=> Phosphoenolpyruvate + H+ + dADP (rxn00840; conditional)
  requires: Pyruvate kinase (EC 2.7.1.40)
ATP + dADP <=> ADP + dATP (rxn00839; conditional)
  requires: Nucleoside diphosphate kinase (EC 2.7.4.6)
H2O + Acetyl adenylate <=> AMP + Acetate + 2 H+ (rxn00232; conditional)
H2O + GDP => Phosphate + 2 H+ + GMP (rxn00236; conditional)
  requires: Putative periplasmic protein YibQ, distant homology with nucleoside diphosphatase and polysaccharide deacetylase
ATP + H+ + GMP <=> ADP + GDP (rxn00239; conditional)
  requires: Guanylate kinase (EC 2.7.4.8) OR Guanylate kinase-like protein
ATP + GDP <=> ADP + GTP (rxn00237; conditional)
  requires: Nucleoside diphosphate kinase (EC 2.7.4.6)
H2O + GTP => Phosphate + GDP + H+ (rxn00241; conditional)
  requires: Probable GTPase related to EngC AND Ribosome small subunit biogenesis RbfA-release protein RsgA
ATP + APS => ADP + 3-phosphoadenylylsulfate + H+ (rxn00361; conditional)
  requires: Sulfate adenylyltransferase subunit 1 (EC 2.7.7.4) OR Adenylylsulfate kinase (EC 2.7.1.25)
H2O + 3-phosphoadenylylsulfate <=> Adenosine 3-5-bisphosphate + Sulfate + 2 H+ (rxn00359; conditional)
  requires: phosphoadenylylsulfatase (EC 3.6.2.2)
ATP + Sulfate <=> PPi + APS (rxn00379; conditional)
  requires: Sulfate adenylyltransferase, dissimilatory-type (EC 2.7.7.4) AND sulfate adenylyltransferase (EC 2.7.7.4) AND Sulfate adenylyltransferase subunit 2 (EC 2.7.7.4) AND Sulfate adenylyltransferase subunit 1 (EC 2.7.7.4)
H2O + Inosine 5'-tetraphosphate => Phosphate + H+ + ITP (rxn00516; conditional)
H2O + ITP => Phosphate + H+ + IDP (rxn00513; conditional)
  requires: Inosine/xanthosine triphosphatase (EC 3.6.1.-) OR Inosine/xanthosine triphosphatase
ATP + IDP <=> ADP + ITP (rxn00515; conditional)
  requires: Nucleoside diphosphate kinase (EC 2.7.4.6)
H2O + ITP => PPi + 2 H+ + IMP (rxn00514; conditional)
  requires: Nucleoside 5-triphosphatase RdgB (dHAPTP, dITP, XTP-specific) (EC 3.6.1.66)
H2O + IMP <=> ribose-5-phosphate + HYXN (rxn00833; conditional)
ATP + NH3 + ribose-5-phosphate => ADP + Phosphate + H+ + 5-Phosphoribosylamine (rxn00774; conditional)
ATP + Glycine + 5-Phosphoribosylamine => ADP + Phosphate + H+ + GAR (rxn02895; conditional)
  requires: Phosphoribosylamine--glycine ligase (EC 6.3.4.13)
H2O + ADPribose => AMP + 2 H+ + ribose-5-phosphate (rxn00775; conditional)
  requires: ADP-ribose pyrophosphatase (EC 3.6.1.13)
Ribose 1-phosphate <=> ribose-5-phosphate (rxn00778; conditional)
  requires: Phosphopentomutase (EC 5.4.2.7) OR D-Ribose 1,5-phosphomutase (EC 5.4.2.7)
H2O + GppppG <=> GTP + H+ + GMP (rxn00918; conditional)
H2O + GTP => PPi + 2 H+ + GMP (rxn00301; conditional)
  requires: Nucleoside triphosphate pyrophosphohydrolase MazG (EC 3.6.1.8)
H2O + GMP => Phosphate + Guanosine (rxn00913; conditional)
  requires: 5'-nucleotidase (EC 3.1.3.5) OR 5-nucleotidase SurE (EC 3.1.3.5) OR Exopolyphosphatase (EC 3.6.1.11)
ATP + Guanosine => ADP + H+ + GMP (rxn00914; conditional)
  requires: Inosine-guanosine kinase (EC 2.7.1.73)
PRPP + Guanine => PPi + H+ + GMP (rxn00915; conditional)
  requires: Hypoxanthine-guanine phosphoribosyltransferase (EC 2.4.2.8) OR Xanthine-guanine phosphoribosyltransferase (EC 2.4.2.22)
H2O + H+ + Guanine => NH3 + XAN (rxn01225; conditional)
  requires: Guanine deaminase (EC 3.5.4.3)
H2O + O2 + XAN => H2O2 + Urate (rxn01524; conditional)
  requires: Xanthine oxidase (EC 1.17.3.2)
H2O + 5'-Benzoylphosphoadenosine <=> AMP + 2 H+ + Benzoate (rxn01036; conditional)
ATP + APS => Sulfate + H+ + AppppA (rxn01184; conditional)
H2O + AppppA <=> ATP + AMP + H+ (rxn00133; conditional)
  requires: Bis(5'-nucleosyl)-tetraphosphatase (Ap4A) (Asymmetrical) (EC 3.6.1.17)
H2O + 5'-Butyrylphosphoinosine <=> 2 H+ + IMP + Butyrate (rxn01238; conditional)
H2O + NAD + IMP <=> NADH + H+ + XMP (rxn00834; conditional)
  requires: Inosine-5'-monophosphate dehydrogenase (EC 1.1.1.205) OR Inosine-5'-monophosphate dehydrogenase, catalytic domain (EC 1.1.1.205)
ATP + NH3 + XMP => PPi + AMP + 3 H+ + GMP (rxn00916; conditional)
H2O + ADPribose <=> AMP + 2 H+ + Ribose 1-phosphate (rxn01375; conditional)
Phosphate + Adenosine <=> Adenine + Ribose 1-phosphate (rxn01138; conditional)
  requires: Purine nucleoside phosphorylase (EC 2.4.2.1) OR Xanthosine phosphorylase (EC 2.4.2.1)
H2O + Adenosine <=> D-Ribose + Adenine (rxn00927; conditional)
  requires: Non-specific ribonucleoside hydrolase RihC AND Pyrimidine-specific ribonucleoside hydrolase RihB (EC 3.2.2.8)
H2O + Guanosine <=> D-Ribose + Guanine (rxn01226; conditional)
  requires: Inosine-uridine preferring nucleoside hydrolase (EC 3.2.2.1) OR Non-specific ribonucleoside hydrolase RihC
H2O + Inosine <=> D-Ribose + HYXN (rxn01299; conditional)
  requires: Inosine-uridine preferring nucleoside hydrolase (EC 3.2.2.1) OR Inosine-uridine preferring nucleoside hydrolase (EC 3.2.2.1) in exosporium OR Non-specific ribonucleoside hydrolase RihC OR Pyrimidine-specific ribonucleoside hydrolase RihB (EC 3.2.2.8)
H2O + O2 + HYXN => H2O2 + XAN (rxn01298; conditional)
  requires: Xanthine oxidase (EC 1.17.3.2)
H2O + XAN <=> H+ + 5-Ureido-4-imidazole carboxylate (rxn01543; conditional)
H2O + 2 H+ + 5-Ureido-4-imidazole carboxylate => CO2 + NH3 + 5-Amino-4-imidazole carboxylate (rxn03323; conditional)
CO2 + Aminoimidazole <=> H+ + 5-Amino-4-imidazole carboxylate (rxn03235; conditional)
H2O + XppppX <=> H+ + XMP + XTP (rxn02020; conditional)
H2O + ATP + L-Glutamine + XMP => PPi + AMP + L-Glutamate + 3 H+ + GMP (rxn00917; conditional)
  requires: GMP synthase [glutamine-hydrolyzing] (EC 6.3.5.2) OR GMP synthase [glutamine-hydrolyzing], amidotransferase subunit (EC 6.3.5.2) OR GMP synthase [glutamine-hydrolyzing], ATP pyrophosphatase subunit (EC 6.3.5.2) OR GMP synthase (EC 6.3.5.2)
Carbamoylphosphate + Oxamate => Phosphate + Oxalurate (rxn02104; conditional)
  requires: oxamate carbamoyltransferase (EC 2.1.3.5)
NAD + Ureidoglycolate <=> NADH + H+ + Oxalurate (rxn02102; conditional)
  requires: Ureidoglycolate dehydrogenase (EC 1.1.1.154)
H2O + 2 H+ + Ureidoglycolate => CO2 + 2 NH3 + Glyoxalate (rxn00327; conditional)
  requires: Ureidoglycolate hydrolase (EC 3.5.3.19)
Ureidoglycolate <=> Glyoxalate + Urea (rxn00562; conditional)
  requires: ureidoglycolate lyase (EC 4.3.2.3)
H2O + Allantoate <=> Urea + Ureidoglycolate (rxn01746; conditional)
  requires: Allantoicase (EC 3.5.3.4)
ATP + dIDP <=> ADP + dITP (rxn02517; conditional)
  requires: Nucleoside diphosphate kinase (EC 2.7.4.6)
H2O + dITP => PPi + 2 H+ + dIMP (rxn02518; conditional)
  requires: Nucleoside 5-triphosphatase RdgB (dHAPTP, dITP, XTP-specific) (EC 3.6.1.66)
H2O + 2',3'-Cyclic AMP => H+ + 3'-AMP (rxn02521; conditional)
  requires: 2',3'-cyclic-nucleotide 2'-phosphodiesterase (EC 3.1.4.16)
H2O + 3'-AMP => Phosphate + Adenosine (rxn01139; conditional)
H2O + H+ + Adenosine => NH3 + Inosine (rxn01137; conditional)
  requires: Adenosine deaminase (EC 3.5.4.4)
Phosphate + Inosine <=> HYXN + Ribose 1-phosphate (rxn01358; conditional)
  requires: Purine nucleoside phosphorylase (EC 2.4.2.1) OR Xanthosine phosphorylase (EC 2.4.2.1)
PRPP + HYXN => PPi + H+ + IMP (rxn00836; conditional)
  requires: Hypoxanthine-guanine phosphoribosyltransferase (EC 2.4.2.8)
PRPP + XAN => PPi + H+ + XMP (rxn01544; conditional)
  requires: Xanthine-guanine phosphoribosyltransferase (EC 2.4.2.22) OR Xanthine phosphoribosyltransferase (EC 2.4.2.22)
H2O + Xanthosine <=> D-Ribose + XAN (rxn01545; conditional)
  requires: Inosine-uridine preferring nucleoside hydrolase (EC 3.2.2.1) OR Inosine-uridine preferring nucleoside hydrolase (EC 3.2.2.1) in exosporium OR Non-specific ribonucleoside hydrolase RihC
Phosphate + Xanthosine <=> XAN + Ribose 1-phosphate (rxn01649; conditional)
  requires: Purine nucleoside phosphorylase (EC 2.4.2.1) OR Xanthosine phosphorylase (EC 2.4.2.1)
Phosphate + Guanosine <=> Guanine + Ribose 1-phosphate (rxn01548; conditional)
  requires: Purine nucleoside phosphorylase (EC 2.4.2.1) OR Xanthosine phosphorylase (EC 2.4.2.1)
Phosphate + Deoxyguanosine <=> Guanine + deoxyribose-1-phosphate (rxn01446; conditional)
  requires: Purine nucleoside phosphorylase (EC 2.4.2.1) OR Xanthosine phosphorylase (EC 2.4.2.1)
Phosphate + Deoxyadenosine <=> Adenine + deoxyribose-1-phosphate (rxn01859; conditional)
  requires: Purine nucleoside phosphorylase (EC 2.4.2.1) OR Xanthosine phosphorylase (EC 2.4.2.1)
Phosphate + Deoxyinosine <=> HYXN + deoxyribose-1-phosphate (rxn01985; conditional)
  requires: Purine nucleoside phosphorylase (EC 2.4.2.1) OR Xanthosine phosphorylase (EC 2.4.2.1)
Formiminoglycine <=> H2O + H+ + Imidazolone (rxn02827; conditional)
H+ + 5'-Phosphoribosyl-4-carboxy-5-aminoimidazole => CO2 + AIR (rxn02938; conditional)
ATP + 5'-Phosphoribosylformylglycinamidine => ADP + Phosphate + H+ + AIR (rxn02937; conditional)
  requires: Phosphoribosylformylglycinamidine cyclo-ligase (EC 6.3.3.1)
ATP + L-Aspartate + 5'-Phosphoribosyl-4-carboxy-5-aminoimidazole => ADP + Phosphate + H+ + SAICAR (rxn03147; conditional)
  requires: Phosphoribosylaminoimidazole-succinocarboxamide synthase (EC 6.3.2.6)
SAICAR <=> H+ + Fumarate + AICAR (rxn03136; conditional)
  requires: Adenylosuccinate lyase (EC 4.3.2.2)
H2O + Aminoimidazole <=> NH3 + H+ + Imidazolone (rxn03234; conditional)
H2O + 2',3'-Cyclic GMP => H+ + Gp (rxn03483; conditional)
  requires: 2',3'-cyclic-nucleotide 2'-phosphodiesterase (EC 3.1.4.16)
H2O + Gp => Phosphate + Guanosine (rxn01549; conditional)
5-phosphoribosyl-5-carboxyaminoimidazole <=> 5'-Phosphoribosyl-4-carboxy-5-aminoimidazole (rxn05115; conditional)
  requires: N5-carboxyaminoimidazole ribonucleotide mutase (EC 5.4.99.18)
ATP + H2CO3 + AIR => ADP + Phosphate + H+ + 5-phosphoribosyl-5-carboxyaminoimidazole (rxn05114; conditional)
  requires: N5-carboxyaminoimidazole ribonucleotide synthase (EC 6.3.4.18)
ADP + trdrd => H2O + dADP + trdox (rxn05231; conditional)
  requires: Ribonucleotide reductase of class Ia (aerobic), beta subunit (EC 1.17.4.1) OR Ribonucleotide reductase of class Ia (aerobic), alpha subunit (EC 1.17.4.1) OR Ribonucleotide reduction protein NrdI OR Ribonucleotide reductase of class Ib (aerobic), alpha subunit (EC 1.17.4.1) OR Ribonucleotide reductase of class Ib (aerobic), beta subunit (EC 1.17.4.1)
ATP + H+ + dAMP <=> ADP + dADP (rxn01127; conditional)
  requires: Adenylate kinase (EC 2.7.4.3)
ATP + trdrd => H2O + dATP + trdox (rxn05232; conditional)
  requires: Ribonucleotide reductase of class III (anaerobic), large subunit (EC 1.17.4.2)
GDP + trdrd => H2O + dGDP + trdox (rxn05233; conditional)
  requires: Thioredoxin OR (Ribonucleotide reductase of class Ia (aerobic), beta subunit (EC 1.17.4.1) AND Ribonucleotide reductase of class Ia (aerobic), alpha subunit (EC 1.17.4.1)) OR (Ribonucleotide reductase of class Ib (aerobic), alpha subunit (EC 1.17.4.1) AND Ribonucleotide reductase of class Ib (aerobic), beta subunit (EC 1.17.4.1)) OR Ribonucleotide reduction protein NrdI
ATP + dGDP <=> ADP + dGTP (rxn01353; conditional)
  requires: Nucleoside diphosphate kinase (EC 2.7.4.6)
H2O + dGTP => PPi + 2 H+ + dGMP (rxn01351; conditional)
  requires: Nucleoside triphosphate pyrophosphohydrolase MazG (EC 3.6.1.8)
H2O + dGMP => Phosphate + Deoxyguanosine (rxn01445; conditional)
  requires: 5'-nucleotidase (EC 3.1.3.5) OR 5-nucleotidase SurE (EC 3.1.3.5) OR Nucleotidase YfbR, HD superfamily OR Exopolyphosphatase (EC 3.6.1.11)
ATP + Deoxyguanosine => ADP + H+ + dGMP (rxn01444; conditional)
  requires: (Deoxyguanosine kinase (EC 2.7.1.113) AND Deoxyadenosine kinase (EC 2.7.1.76)) OR Deoxyguanosine kinase (EC 2.7.1.113)
ATP + H+ + dGMP <=> ADP + dGDP (rxn01509; conditional)
  requires: Guanylate kinase (EC 2.7.4.8)
Pyruvate + dGTP <=> Phosphoenolpyruvate + H+ + dGDP (rxn01354; conditional)
  requires: Pyruvate kinase (EC 2.7.1.40)
Phosphate + Urate-3-ribonucleoside <=> Urate + Ribose 1-phosphate (rxn06205; conditional)
H2O + Guanosine 3',5'-bis(diphosphate) => PPi + GDP (rxn00242; conditional)
  requires: Guanosine-3',5'-bis(diphosphate) 3'-pyrophosphohydrolase (EC 3.1.7.2)
ATP + GTP => AMP + 2 H+ + Guanosine 5'-triphosphate,3'-diphosphate (rxn00303; conditional)
  requires: GTP pyrophosphokinase (EC 2.7.6.5), (p)ppGpp synthetase I OR GTP pyrophosphokinase (EC 2.7.6.5), (p)ppGpp synthetase II OR GTP pyrophosphokinase (EC 2.7.6.5)
H2O + Guanosine 5'-triphosphate,3'-diphosphate => Phosphate + H+ + Guanosine 3',5'-bis(diphosphate) (rxn02449; conditional)
  requires: Guanosine-5'-triphosphate,3'-diphosphate pyrophosphatase (EC 3.6.1.40)
GTP => PPi + H+ + cGMP (rxn00307; conditional)
  requires: guanylate cyclase (EC 4.6.1.2)
H2O + cGMP <=> H+ + GMP (rxn00920; conditional)
H2O + IDP => Phosphate + 2 H+ + IMP (rxn00706; conditional)
NADPH + 2 H+ + GMP => NADP + NH3 + IMP (rxn00837; conditional)
  requires: GMP reductase (EC 1.7.1.7)
H2O + dGTP <=> Deoxyguanosine + Triphosphate (rxn01352; conditional)
  requires: Deoxyguanosinetriphosphate triphosphohydrolase (EC 3.1.5.1) OR Deoxyguanosinetriphosphate triphosphohydrolase (EC 3.1.5.1), subgroup 1 OR N-acetylgalactosamine-4-sulfatase (EC 3.1.6.12)
H2O + dAMP => Phosphate + Deoxyadenosine (rxn01507; conditional)
  requires: 5'-nucleotidase (EC 3.1.3.5) OR 5-nucleotidase SurE (EC 3.1.3.5) OR Exopolyphosphatase (EC 3.6.1.11)
ATP + Deoxyadenosine => ADP + H+ + dAMP (rxn01508; conditional)
  requires: Deoxyguanosine kinase (EC 2.7.1.113) AND Deoxyadenosine kinase (EC 2.7.1.76)
H2O + 2 H+ + Allantoate => CO2 + NH3 + Ureidoglycine (rxn01747; conditional)
  requires: Allantoate amidohydrolase (EC 3.5.3.9)
H2O + Ureidoglycine <=> NH3 + Ureidoglycolate (rxn03842; conditional)
  requires: Allantoate amidohydrolase (EC 3.5.3.9)
H2O + H+ + Deoxyadenosine => NH3 + Deoxyinosine (rxn01858; conditional)
  requires: Adenosine deaminase (EC 3.5.4.4)
H2O + XMP => Phosphate + Xanthosine (rxn01961; conditional)
  requires: 5'-nucleotidase (EC 3.1.3.5) OR 5-nucleotidase SurE (EC 3.1.3.5) OR Exopolyphosphatase (EC 3.6.1.11)
H2O + XTP => PPi + 2 H+ + XMP (rxn01962; conditional)
  requires: Nucleoside 5-triphosphatase RdgB (dHAPTP, dITP, XTP-specific) (EC 3.6.1.66)
NADP + Ureidoglycolate <=> NADPH + H+ + Oxalurate (rxn02103; conditional)
  requires: Ureidoglycolate dehydrogenase (EC 1.1.1.154)
5-Hydroxy-2-oxo-4-ureido-2,5-dihydro-1H-imidazole-5-carboxylate => CO2 + (R)-Allantoin (rxn04457; spontaneous)
GTP + trdrd => H2O + dGTP + trdox (rxn05234; conditional)
  requires: Ribonucleotide reductase of class III (anaerobic), large subunit (EC 1.17.4.2)
H2O + (S)(+)-Allantoin => H+ + Allantoate (rxn15334; conditional)
  requires: Allantoinase (EC 3.5.2.5)
H+ + 5-Hydroxy-2-oxo-4-ureido-2,5-dihydro-1H-imidazole-5-carboxylate => CO2 + (S)(+)-Allantoin (rxn24134; conditional)
  requires: 2-oxo-4-hydroxy-4-carboxy-5-ureidoimidazoline (OHCU) decarboxylase (EC 4.1.1.97)